UV (cpd28299) in ModelSEED biochemistry

Synonyms: UV light; Ultraviolet; ultraviolet light

MetaCyc UV-Light

Consumed in:
- Provitamin D3 + UV <=> Previtamin D(3) (rxn25868)
- Ergosterol + UV <=> Vitamin D2 (rxn42193)